tungstate transport system substrate-binding protein
KEGG ortholog K05772
Symbol: tupA, vupA

Pathways
ABC transporters (map02010)

Functional classification
KEGG Orthology (KO) > Brite Hierarchies > Protein families: signaling and cellular processes > Transporters
Transporters > ABC transporters, prokaryotic type > Mineral and organic ion transporters > Tungstate transporter

Cross-references
COG: COG2998
TC: 3.A.1.6.2 3.A.1.6.4

References
Makdessi K et al. Tungstate Uptake by a highly specific ABC transporter in Eubacterium acidaminophilum. J Biol Chem 276:24557-64 (2001) doi:10.1074/jbc.M101293200
Otrelo-Cardoso AR et al. Highly selective tungstate transporter protein TupA from Desulfovibrio alaskensis G20. Sci Rep 7:5798 (2017) doi:10.1038/s41598-017-06133-y
